Increased, Fatty acid influx leads to Increased, Triglyceride formation
Key event relationship 1658, AOP-Wiki
Upstream event: Increased, Fatty acid influx
Downstream event: Increased, Triglyceride formation

Part of:
- NR1I2 (Pregnane X Receptor, PXR)  activation leading to hepatic steatosis (AOP 60)